Regulon: NikR regulon
Species: Geobacter sp. M21
Database: RegPrecise 3
Biological process: Nickel homeostasis
Effector: Nickel ion, (Ni2+)
Regulator family: NikR
Regulator locus tag: GM21_3628
Regulog: NikR - Desulfuromonadales
Regulator type: Transcription factor
Regulation mode: repressor
Size: 3 genes in 1 operons
Method: comparative genomics reconstruction; positions are relative to the first gene's start codon

Regulated operons:
- nikMN-nikQ-nikO. Site: GTGTTAC-(13)-GTGCTAC at -66 (score 6.5). Genes: nikMN (GM21_2002): Substrate-specific component NikM of nickel ECF transporter / Additional substrate-specific component NikN of nickel ECF transporter; nikQ (GM21_2003): Transmembrane component NikQ of energizing module of nickel ECF transporter; nikO (GM21_2004): ATPase component NikO of energizing module of nickel ECF transporter.
